# 7,9,12-Decaketide intermediate 3 <=> Deoxynogalonate
KEGG reaction R09325

Equation
7,9,12-Decaketide intermediate 3 <=> Deoxynogalonate

Compounds
  7,9,12-Decaketide intermediate 3 (C18332, C20H19O8SR)
  Deoxynogalonate (C18629, C20H16O7)

Substrate-product pairs
  7,9,12-Decaketide intermediate 3 / Deoxynogalonate (RC02512)

Pathways
  Biosynthesis of type II polyketide products (map01057)
  Metabolic pathways (map01100)
  Biosynthesis of secondary metabolites (map01110)

Modules
  Type II polyketide backbone biosynthesis, acyl-CoA + malonyl-CoA => polyketide (M00778)

Orthologs
  cyclase (oxyN, snoaM, K14250)

Comment
  cyclase, snoaM
